Kinetic measurements of one enzymatic reaction
SARS coronavirus: SARS coronavirus main proteinase (EC 3.4.22.69), rep (P0C6X7), 1a (P0C6U8), rep (P0C6X7), 1a (P0C6U8). Source: pH-dependent conformational flexibility of the SARS-CoV main proteinase (M(pro)) dimer: molecular dynamics simulations and multiple X-ray structure analyses (PMID 16242152).
  forward direction
  values for wildtype Mpro (aa 3241-3546), pH 7.0, 25.0 °C: kcat/Km(SWTSAVLQSGFRKWA) 1032 M^-1 s^-1

Reaction: H2O + SWTSAVLQSGFRKWA <-> SGFRKWA + SWTSAVLQ (SABIO-RK)